Cyclic AMP (part 5 of 5)
Homo sapiens, Comparative Toxicogenomics Database, MeSH D000242

- [Colforsin affects cAMP metabolic process] which results in increased abundance of Cyclic AMP, in HEK293 Cells (PMID 26398720)
- [Colforsin affects cAMP metabolic process] which results in increased abundance of Cyclic AMP, in Dermis, Fibroblasts, Cells, Cultured (PMID 39197814)
- [Colforsin affects cAMP metabolic process] which results in increased abundance of Cyclic AMP, in Bronchi, Epithelial Cells, Cell Line, Transformed (PMID 39118833)
- Colforsin inhibits the reaction [[Ethanol results in increased cAMP metabolic process] which results in decreased abundance of Cyclic AMP], in Trophoblasts, Cell Line, Transformed (PMID 29802914)
- [decanoic acid affects cAMP metabolic process] which results in decreased abundance of Cyclic AMP, in Stomach, Cell Line, Tumor, Intracellular Space (PMID 36042573)
- Dronabinol affects the reaction [[[CNR1 protein affects the susceptibility to Colforsin] which affects cAMP metabolic process] which affects the abundance of Cyclic AMP], in CHO Cells (PMID 27527584)
- Dronabinol affects the reaction [[[CNR2 protein affects the susceptibility to Colforsin] which affects cAMP metabolic process] which affects the abundance of Cyclic AMP], in CHO Cells (PMID 27527584)
- [Ethanol results in increased cAMP metabolic process] which results in decreased abundance of Cyclic AMP, in Trophoblasts, Cell Line, Transformed (PMID 29802914)
- [Fenoterol affects cAMP metabolic process] which results in increased abundance of Cyclic AMP, in Bronchi, Epithelial Cells, Cell Line, Transformed (PMID 39118833)
- [FSHB protein affects cAMP metabolic process] which results in increased abundance of Cyclic AMP, in Cumulus Cells, Cells, Cultured (PMID 28859905)
- [[iodopravadoline binds to CNR2 protein] which affects cAMP metabolic process] which results in increased abundance of Cyclic AMP, in COS Cells, Intracellular Space (PMID 27936172)
- iodopravadoline inhibits the reaction [[[3-(2-hydroxy-4-(1,1-dimethylheptyl)phenyl)-4-(3-hydroxypropyl)cyclohexanol binds to CNR2 protein] which affects cAMP metabolic process] which results in decreased abundance of Cyclic AMP], in COS Cells, Intracellular Space (PMID 27936172)
- N-(1-adamantyl)-1-pentylindazole-3-carboxamide affects the reaction [[[CNR1 protein affects the susceptibility to Colforsin] which affects cAMP metabolic process] which affects the abundance of Cyclic AMP], in CHO Cells (PMID 27527584)
- N-(1-adamantyl)-1-pentylindazole-3-carboxamide affects the reaction [[[CNR2 protein affects the susceptibility to Colforsin] which affects cAMP metabolic process] which affects the abundance of Cyclic AMP], in CHO Cells (PMID 27527584)
- N-(1-adamantyl)-1-pentylindazole-3-carboxamide analog affects the reaction [[[CNR1 protein affects the susceptibility to Colforsin] which affects cAMP metabolic process] which affects the abundance of Cyclic AMP], in CHO Cells (PMID 27527584)
- N-(1-adamantyl)-1-pentylindazole-3-carboxamide analog affects the reaction [[[CNR2 protein affects the susceptibility to Colforsin] which affects cAMP metabolic process] which affects the abundance of Cyclic AMP], in CHO Cells (PMID 27527584)
- N-Formylmethionine Leucyl-Phenylalanine promotes the reaction [[Rolipram affects cAMP metabolic process] which results in increased abundance of Cyclic AMP], in Neutrophils, Cells, Cultured (PMID 21457779)
- Pertussis Toxin inhibits the reaction [3-(1,1-dimethyl-heptyl)-1-hydroxy-9-methoxy-benzo(c)chromen-6-one inhibits the reaction [[[CNR2 protein affects the susceptibility to Colforsin] which affects cAMP metabolic process] which results in increased abundance of Cyclic AMP]], in HEK293 Cells (PMID 30504240)
- Pertussis Toxin inhibits the reaction [3-(2-hydroxy-4-(1,1-dimethylheptyl)phenyl)-4-(3-hydroxypropyl)cyclohexanol inhibits the reaction [[[CNR2 protein affects the susceptibility to Colforsin] which affects cAMP metabolic process] which results in increased abundance of Cyclic AMP]], in HEK293 Cells (PMID 30504240)
- Pertussis Toxin inhibits the reaction [[[4-hydroxy-N-desmethyltamoxifen binds to CNR2 protein] which affects cAMP metabolic process] which results in increased abundance of Cyclic AMP], in COS Cells, Intracellular Space (PMID 27936172)
- Pertussis Toxin inhibits the reaction [[[afimoxifene binds to CNR2 protein] which affects cAMP metabolic process] which results in increased abundance of Cyclic AMP], in COS Cells, Intracellular Space (PMID 27936172)
- Pertussis Toxin inhibits the reaction [[[Tamoxifen binds to CNR2 protein] which affects cAMP metabolic process] which results in increased abundance of Cyclic AMP], in COS Cells, Intracellular Space (PMID 27936172)
- [[Polydeoxyribonucleotides co-treated with Particulate Matter] affects cAMP metabolic process] which results in increased secretion of Cyclic AMP, in Lung, Cell Line (PMID 32985769)
- [Resveratrol affects cAMP metabolic process] which results in increased abundance of Cyclic AMP, in Hep G2 Cells (PMID 25943029)
- Rimonabant promotes the reaction [[Colforsin affects cAMP metabolic process] which results in increased abundance of Cyclic AMP], in HEK293 Cells (PMID 26398720)
- Roflumilast promotes the reaction [[Colforsin affects cAMP metabolic process] which results in increased abundance of Cyclic AMP], in Dermis, Fibroblasts, Cells, Cultured (PMID 39197814)
- [Rolipram affects cAMP metabolic process] which results in increased abundance of Cyclic AMP, in Neutrophils, Cells, Cultured (PMID 21457779)
- [sodium arsenite affects cAMP metabolic process] which results in increased abundance of Cyclic AMP, in Hep G2 Cells (PMID 38734222)
- [[Tamoxifen binds to CNR2 protein] which affects cAMP metabolic process] which results in increased abundance of Cyclic AMP, in COS Cells, Intracellular Space (PMID 27936172)
- Tamoxifen inhibits the reaction [[[3-(2-hydroxy-4-(1,1-dimethylheptyl)phenyl)-4-(3-hydroxypropyl)cyclohexanol binds to CNR1 protein] which affects cAMP metabolic process] which results in decreased abundance of Cyclic AMP], in COS Cells, Intracellular Space (PMID 27936172)
- Tamoxifen inhibits the reaction [[[3-(2-hydroxy-4-(1,1-dimethylheptyl)phenyl)-4-(3-hydroxypropyl)cyclohexanol binds to CNR2 protein] which affects cAMP metabolic process] which results in decreased abundance of Cyclic AMP], in COS Cells, Intracellular Space (PMID 27936172)
- [[Tetradecanoylphorbol Acetate co-treated with Cholera Toxin co-treated with 1-Methyl-3-isobutylxanthine] results in increased cAMP metabolic process] which results in increased abundance of Cyclic AMP, in Foreskin, Melanocytes, Cells, Cultured (PMID 29179997)
- Vehicle Emissions inhibits the reaction [[16,16-Dimethylprostaglandin E2 affects cAMP metabolic process] which results in increased abundance of Cyclic AMP], in Bronchi, Epithelial Cells, Cell Line, Transformed (PMID 39118833)
- Vehicle Emissions inhibits the reaction [[Colforsin affects cAMP metabolic process] which results in increased abundance of Cyclic AMP], in Bronchi, Epithelial Cells, Cell Line, Transformed (PMID 39118833)
- Vehicle Emissions inhibits the reaction [[Fenoterol affects cAMP metabolic process] which results in increased abundance of Cyclic AMP], in Bronchi, Epithelial Cells, Cell Line, Transformed (PMID 39118833)
- [Diethylhexyl Phthalate affects cAMP transport] which results in decreased secretion of Cyclic AMP, in Thyroid Gland, Cells, Cultured (PMID 26985823)
- [mono-(2-ethylhexyl)phthalate affects cAMP transport] which results in decreased secretion of Cyclic AMP, in Thyroid Gland, Cells, Cultured (PMID 26985823)
- [cicaprost results in decreased cell chemotaxis] which results in increased abundance of Cyclic AMP, in Neutrophils (PMID 8680723)
- [Dinoprostone results in decreased cell chemotaxis] which results in increased abundance of Cyclic AMP, in Neutrophils (PMID 8680723)
- Cannabidiol inhibits the reaction [[Medroxyprogesterone Acetate co-treated with Cyclic AMP] results in increased cell differentiation], in Endometrium, Stromal Cells, Cell Line, Transformed (PMID 31953017)
- Cannabidiol inhibits the reaction [[[[Medroxyprogesterone Acetate co-treated with Cyclic AMP] results in increased cell differentiation] which affects estradiol secretion] which results in increased secretion of Estradiol], in Decidua, Stromal Cells (PMID 31953017)
- Cannabidiol inhibits the reaction [[[Medroxyprogesterone Acetate co-treated with Cyclic AMP] results in increased cell differentiation] which results in increased expression of CYP19A1 mRNA], in Decidua, Stromal Cells (PMID 31953017)
- Cannabidiol inhibits the reaction [[[Medroxyprogesterone Acetate co-treated with Cyclic AMP] results in increased cell differentiation] which results in increased expression of FOXO1 mRNA], in Decidua, Stromal Cells (PMID 31953017)
- Cannabidiol inhibits the reaction [[[Medroxyprogesterone Acetate co-treated with Cyclic AMP] results in increased cell differentiation] which results in increased expression of IGFBP1 mRNA], in Decidua, Stromal Cells (PMID 31953017)
- Cannabidiol inhibits the reaction [[[Medroxyprogesterone Acetate co-treated with Cyclic AMP] results in increased cell differentiation] which results in increased expression of PRL mRNA], in Decidua, Stromal Cells (PMID 31953017)
- [Medroxyprogesterone Acetate co-treated with Cyclic AMP] results in increased cell differentiation, in Endometrium, Stromal Cells, Cell Line, Transformed (PMID 31953017)
- [Medroxyprogesterone Acetate co-treated with Cyclic AMP] results in increased cell differentiation, in Decidua, Stromal Cells (PMID 31953017)
- [[Medroxyprogesterone Acetate co-treated with Cyclic AMP] results in increased cell differentiation] which affects estradiol secretion, in Decidua, Stromal Cells (PMID 31953017)
- [[[Medroxyprogesterone Acetate co-treated with Cyclic AMP] results in increased cell differentiation] which affects estradiol secretion] which results in increased secretion of Estradiol, in Decidua, Stromal Cells (PMID 31953017)
- [[Medroxyprogesterone Acetate co-treated with Cyclic AMP] results in increased cell differentiation] which results in increased expression of CYP19A1 mRNA, in Decidua, Stromal Cells (PMID 31953017)
- [[Medroxyprogesterone Acetate co-treated with Cyclic AMP] results in increased cell differentiation] which results in increased expression of FOXO1 mRNA, in Decidua, Stromal Cells (PMID 31953017)
- [[Medroxyprogesterone Acetate co-treated with Cyclic AMP] results in increased cell differentiation] which results in increased expression of FOXO1 mRNA, in Endometrium, Stromal Cells, Cell Line, Transformed (PMID 31953017)
- [[Medroxyprogesterone Acetate co-treated with Cyclic AMP] results in increased cell differentiation] which results in increased expression of IGFBP1 mRNA, in Decidua, Stromal Cells (PMID 31953017)
- [[Medroxyprogesterone Acetate co-treated with Cyclic AMP] results in increased cell differentiation] which results in increased expression of IGFBP1 mRNA, in Endometrium, Stromal Cells, Cell Line, Transformed (PMID 31953017)
- [[Medroxyprogesterone Acetate co-treated with Cyclic AMP] results in increased cell differentiation] which results in increased expression of PRL mRNA, in Decidua, Stromal Cells (PMID 31953017)
- [[Medroxyprogesterone Acetate co-treated with Cyclic AMP] results in increased cell differentiation] which results in increased expression of PRL mRNA, in Endometrium, Stromal Cells, Cell Line, Transformed (PMID 31953017)
- CDKN1A affects the reaction [Cyclic AMP results in decreased cell population proliferation], in Aorta, Myocytes, Smooth Muscle (PMID 10642304)
- Cyclic AMP results in decreased cell population proliferation, in Aorta, Myocytes, Smooth Muscle (PMID 10642304)
- TP53 affects the reaction [Cyclic AMP results in decreased cell population proliferation], in Aorta, Myocytes, Smooth Muscle (PMID 10642304)
- anandamide inhibits the reaction [[[Medroxyprogesterone Acetate co-treated with Estradiol co-treated with Cyclic AMP] results in increased decidualization] which results in increased expression of PTGS2 protein], in Decidua, Fibroblasts, Cells, Cultured (PMID 26945481)
- anandamide inhibits the reaction [[[Medroxyprogesterone Acetate co-treated with Estradiol co-treated with Cyclic AMP] results in increased decidualization] which results in increased secretion of IGFBP1 protein], in Decidua, Fibroblasts, Cells, Cultured (PMID 26945481)
- [Cyclic AMP co-treated with Estradiol co-treated with Progesterone] results in increased decidualization, in Endometrium, Stromal Cells, Cells, Cultured (PMID 32446389)
- [Medroxyprogesterone Acetate co-treated with Cyclic AMP] results in increased decidualization, in Endometrium, Stromal Cells, Cell Line (PMID 32781018)
- [Medroxyprogesterone Acetate co-treated with Cyclic AMP] results in increased decidualization, in Endometrium, Stromal Cells, Cells, Cultured (PMID 32781018, 39892737)
- [[Medroxyprogesterone Acetate co-treated with Cyclic AMP] results in increased decidualization] which results in increased expression of ESR1 mRNA, in Endometrium, Stromal Cells, Cells, Cultured (PMID 39892737)
- [[Medroxyprogesterone Acetate co-treated with Cyclic AMP] results in increased decidualization] which results in increased expression of FOXO1 mRNA, in Endometrium, Stromal Cells, Cells, Cultured (PMID 39892737)
- [[Medroxyprogesterone Acetate co-treated with Cyclic AMP] results in increased decidualization] which results in increased expression of IGFBP1 mRNA, in Endometrium, Stromal Cells, Cells, Cultured (PMID 39892737)
- [[Medroxyprogesterone Acetate co-treated with Cyclic AMP] results in increased decidualization] which results in increased expression of IGFBP1 protein, in Endometrium, Stromal Cells, Cells, Cultured (PMID 39892737)
- [[Medroxyprogesterone Acetate co-treated with Cyclic AMP] results in increased decidualization] which results in increased expression of PGR mRNA, in Endometrium, Stromal Cells, Cells, Cultured (PMID 39892737)
- [[Medroxyprogesterone Acetate co-treated with Cyclic AMP] results in increased decidualization] which results in increased expression of PRL mRNA, in Endometrium, Stromal Cells, Cells, Cultured (PMID 39892737)
- [[Medroxyprogesterone Acetate co-treated with Cyclic AMP] results in increased decidualization] which results in increased expression of PRL protein, in Endometrium, Stromal Cells, Cells, Cultured (PMID 39892737)
- [Medroxyprogesterone Acetate co-treated with Estradiol co-treated with Cyclic AMP] results in increased decidualization, in Decidua, Fibroblasts, Cells, Cultured (PMID 26945481)
- [[Medroxyprogesterone Acetate co-treated with Estradiol co-treated with Cyclic AMP] results in increased decidualization] which results in decreased abundance of anandamide, in Decidua, Fibroblasts, Cells, Cultured (PMID 26945481)
- [[Medroxyprogesterone Acetate co-treated with Estradiol co-treated with Cyclic AMP] results in increased decidualization] which results in increased expression of PTGS2 protein, in Decidua, Fibroblasts, Cells, Cultured (PMID 26945481)
- [[Medroxyprogesterone Acetate co-treated with Estradiol co-treated with Cyclic AMP] results in increased decidualization] which results in increased prostaglandin secretion, in Decidua, Fibroblasts, Cells, Cultured (PMID 26945481)
- [[[Medroxyprogesterone Acetate co-treated with Estradiol co-treated with Cyclic AMP] results in increased decidualization] which results in increased prostaglandin secretion] which results in increased secretion of Dinoprostone, in Decidua, Fibroblasts, Cells, Cultured (PMID 26945481)
- [[Medroxyprogesterone Acetate co-treated with Estradiol co-treated with Cyclic AMP] results in increased decidualization] which results in increased secretion of IGFBP1 protein, in Decidua, Fibroblasts, Cells, Cultured (PMID 26945481)
- Cannabidiol inhibits the reaction [[[Medroxyprogesterone Acetate co-treated with Cyclic AMP] affects estradiol secretion] which results in increased secretion of Estradiol], in Decidua, Stromal Cells (PMID 31953017)
- [Medroxyprogesterone Acetate co-treated with Cyclic AMP] affects estradiol secretion, in Decidua, Stromal Cells (PMID 31953017)
- [[Medroxyprogesterone Acetate co-treated with Cyclic AMP] affects estradiol secretion] which results in increased secretion of Estradiol, in Decidua, Stromal Cells (PMID 31953017)
- [Cyclic AMP co-treated with Cyclic GMP] results in increased glycerol transmembrane transport, in Adipose Tissue, Brown, Cells, Cultured (PMID 27247380)
- Cyclic AMP results in increased glycerol transmembrane transport, in Adipose Tissue, Brown, Cells, Cultured (PMID 27247380)
- [1-Methyl-3-isobutylxanthine results in increased negative regulation of cyclic-nucleotide phosphodiesterase activity] promotes the reaction [Dinoprostone results in increased abundance of Cyclic AMP], in Neutrophils, Cells, Cultured (PMID 8549643)
- [NVP ABE171 results in increased negative regulation of cyclic-nucleotide phosphodiesterase activity] promotes the reaction [Isoproterenol results in increased abundance of Cyclic AMP], in Keratinocytes, Cell Line (PMID 11907180)
- [[BECN2 protein results in increased negative regulation of receptor recycling] which results in increased degradation of CNR1 protein] inhibits the reaction [(3R)-((2,3-dihydro-5-methyl-3-((4-morpholinyl)methyl)pyrrolo-(1,2,3-de)-1,4-benzoxazin-6-yl)(1-naphthalenyl))methanone results in decreased chemical synthesis of Cyclic AMP], in HEK293 Cells (PMID 27305347)
- alpha-Amino-3-hydroxy-5-methyl-4-isoxazolepropionic Acid promotes the reaction [[BDNF protein co-treated with GDNF protein co-treated with Cyclic AMP co-treated with TGFB3 protein co-treated with Ascorbic Acid] results in increased neuronal action potential], in Neural Stem Cells (PMID 33713149)
- [BDNF protein co-treated with GDNF protein co-treated with Cyclic AMP co-treated with TGFB3 protein co-treated with Ascorbic Acid] results in increased neuronal action potential, in Neural Stem Cells (PMID 33713149)
- Bicuculline promotes the reaction [[BDNF protein co-treated with GDNF protein co-treated with Cyclic AMP co-treated with TGFB3 protein co-treated with Ascorbic Acid] results in increased neuronal action potential], in Neural Stem Cells (PMID 33713149)
- Glutamic Acid promotes the reaction [[BDNF protein co-treated with GDNF protein co-treated with Cyclic AMP co-treated with TGFB3 protein co-treated with Ascorbic Acid] results in increased neuronal action potential], in Neural Stem Cells (PMID 33713149)
- Kainic Acid promotes the reaction [[BDNF protein co-treated with GDNF protein co-treated with Cyclic AMP co-treated with TGFB3 protein co-treated with Ascorbic Acid] results in increased neuronal action potential], in Neural Stem Cells (PMID 33713149)
- Ketamine inhibits the reaction [N-Methylaspartate promotes the reaction [[BDNF protein co-treated with GDNF protein co-treated with Cyclic AMP co-treated with TGFB3 protein co-treated with Ascorbic Acid] results in increased neuronal action potential]], in Neural Stem Cells (PMID 33713149)
- N-Methylaspartate promotes the reaction [[BDNF protein co-treated with GDNF protein co-treated with Cyclic AMP co-treated with TGFB3 protein co-treated with Ascorbic Acid] results in increased neuronal action potential], in Neural Stem Cells (PMID 33713149)
- [BDNF protein co-treated with GDNF protein co-treated with Cyclic AMP co-treated with TGFB3 protein co-treated with Ascorbic Acid] results in increased neuron differentiation, in Neural Stem Cells (PMID 33713149)
- [Tetracycline co-treated with Cyclic AMP co-treated with GDNF protein] results in increased neuron differentiation, in Embryonic Structures, Mesencephalon, Cell Line, Transformed (PMID 26647301)
- Cyclic AMP promotes the reaction [citronellal results in increased positive regulation of calcium ion import across plasma membrane], in Hepatocytes, Cell Line, Tumor (PMID 25513961)
- [[Isoproterenol results in increased activity of ADRB2 protein] which results in increased chemical synthesis of Cyclic AMP] which results in increased positive regulation of cAMP-dependent protein kinase activity, in HEK293 Cells (PMID 27825928)
- [1-Methyl-3-isobutylxanthine results in decreased positive regulation of cyclic-nucleotide phosphodiesterase activity] which results in increased abundance of Cyclic AMP, in Neutrophils, Cells, Cultured (PMID 21457779)
- [2-(2-fluorobenzamido)benzoate ethyl ester results in decreased positive regulation of cyclic-nucleotide phosphodiesterase activity] which results in increased abundance of Cyclic AMP, in Neutrophils, Cells, Cultured (PMID 21457779)
- N-Formylmethionine Leucyl-Phenylalanine promotes the reaction [[2-(2-fluorobenzamido)benzoate ethyl ester results in decreased positive regulation of cyclic-nucleotide phosphodiesterase activity] which results in increased abundance of Cyclic AMP], in Neutrophils, Cells, Cultured (PMID 21457779)
- [Rolipram results in decreased positive regulation of cyclic-nucleotide phosphodiesterase activity] which results in increased abundance of Cyclic AMP, in Neutrophils, Cells, Cultured (PMID 21457779)
- Cyclic AMP results in increased positive regulation of estradiol secretion, in Chorion, Cell Line, Tumor (PMID 29228121)
- Cyclic AMP results in increased positive regulation of progesterone secretion, in Chorion, Cell Line, Tumor (PMID 29228121)
- AM 251 inhibits the reaction [anandamide inhibits the reaction [[[Medroxyprogesterone Acetate co-treated with Estradiol co-treated with Cyclic AMP] results in increased prostaglandin secretion] which results in increased secretion of Dinoprostone]], in Decidua, Fibroblasts, Cells, Cultured (PMID 26945481)
- AM 281 inhibits the reaction [anandamide inhibits the reaction [[[Medroxyprogesterone Acetate co-treated with Estradiol co-treated with Cyclic AMP] results in increased prostaglandin secretion] which results in increased secretion of Dinoprostone]], in Decidua, Fibroblasts, Cells, Cultured (PMID 26945481)
- anandamide inhibits the reaction [[[Medroxyprogesterone Acetate co-treated with Estradiol co-treated with Cyclic AMP] results in increased prostaglandin secretion] which results in increased secretion of Dinoprostone], in Decidua, Fibroblasts, Cells, Cultured (PMID 26945481)
- [Medroxyprogesterone Acetate co-treated with Estradiol co-treated with Cyclic AMP] results in increased prostaglandin secretion, in Decidua, Fibroblasts, Cells, Cultured (PMID 26945481)
- [[Medroxyprogesterone Acetate co-treated with Estradiol co-treated with Cyclic AMP] results in increased prostaglandin secretion] which results in increased secretion of Dinoprostone, in Decidua, Fibroblasts, Cells, Cultured (PMID 26945481)
- Cyclic AMP results in decreased protein heterodimerization activity, in Cell-Free System (PMID 29669941)
- [Cyclic AMP results in decreased protein heterodimerization activity] results in decreased stability of [PRKACB protein binds to PKIA protein], in Cell-Free System (PMID 29669941)
- [Cyclic AMP results in decreased protein heterodimerization activity] results in decreased stability of [PRKACB protein binds to PRKAR1A protein], in Cell-Free System (PMID 29669941)
- [Cyclic AMP results in decreased protein heterodimerization activity] results in decreased stability of [PRKACB protein mutant form binds to PKIA protein], in Cell-Free System (PMID 29669941)
- [Cyclic AMP results in decreased protein heterodimerization activity] results in decreased stability of [PRKACB protein mutant form binds to PRKAR1A protein], in Cell-Free System (PMID 29669941)
- [[GH-RH(1-29), desaminotyrosyl(1)-ornithyl(12,21)-alpha-aminobutryic acid(15)-norleucyl(27)-aspartyl(28)-agmatine(29)- binds to and results in increased activity of GHRH protein] which results in increased abundance of Cyclic AMP] inhibits the reaction [plY protein, Streptococcus pneumoniae results in decreased sodium ion import across plasma membrane], in Lung, Epithelial Cells, Cell Line, Tumor (PMID 22308467)
- Cyclic AMP results in increased vasodilation, in Coronary Vessels, Arterioles (PMID 29161755)
